CARM1: innate immunity interactions
Curated in InnateDB. Organism: Homo sapiens.

- CARM1 interacts with ABCB11 (physical association; ABCB11 dna). chromatin immunoprecipitation assay, epithelial cell, hepatoma cell line, PMID 25675114
- Complex of 9 interactors (physical association). anti tag coimmunoprecipitation, epithelial cell, embryonic kidney cell line, PMID 21903422